Category: Infant brain
Organism: Homo sapiens
Source: UniProt tissue, tissue

Members (5):
1. FAT2, FAT3, FAT4, SORCS1, ZFAND5